Pathway figure: Summary of purinergic pathways involved in microglial response
Paper: Purinergic modulation of microglial cell activation. Beáta Sperlágh, et al. Purinergic Signal. 2007 Mar;3(1-2):117-127. PMC2096753, F1
Text mining of the figure suggests these Homo sapiens genes: NGF, PGF, IL1B, PLG

Caption: A summary of purinergic pathways involved in microglial response. Since ATP is ubiquitous, it is present in the cytoplasm of nerve terminals, astrocytes, and the microglia itself. It is released to the extracellular space in response to a wide variety of signals, including neuronal firing, mechanical stimuli, ischemia/energy deprivation, bacterial endotoxin and cellular damage. Adenosine could be either released from cells, or generated from extracellular ATP via breakdown by NTPDase (NTPD) and CD73/5–nucleotidase (CD73) enzymes. The action of adenosine is terminated by its uptake into nerve terminals by the equilibrative nucleoside transporter system (ENT), and the same transporters could mediate the release of adenosine under energy deprivation. ATP acts on ionotropic P2X7 and P2X4 receptors, and also on metabotopic P2Y receptors, whereas adenosine activates metabotropic A1, A2A and A3 receptors, all present on the surface of activated microglia. Whilst the activation of P2X receptors triggers an inward cationic current and depolarizes the microglial membrane, the activation of P2Y receptors is coupled to the G protein-phospholipase C (PLC) signal transduction pathway, both resulting in the elevation of intracellular Ca2+. P2X receptors are involved in the expression, posttranslational processing and secretion of various factors shaping the microglial response i.e., IL–β, IL–, IL–8, TNF-α, reactive oxygen intermediates (ROI), plasminogen, 2-arachydonoyl glycerate (2-AG), and microglial response factor−? (MRF-1) and thereby contribute to both the proinflammatory and antiinflammatory aspects of microglial activation. In addition, P2X7 receptors eventually also mediate apoptosis by caspase 1 activation. The stimulation of P2Y receptors hyperpolarizes the microglia, via an outward K+ conductance and inhibits the production of proinflammatory mediators. Adenosine receptors regulate the proliferation/survival of microglia, COX-2 expression and subsequent secretion of PGF2, and the production of nerve growth factor (NGF). For more details and references, see text. For the sake of clarity, details of intracellular signal transduction and transcriptional changes are not illustrated
